pateamine A
Homo sapiens, Comparative Toxicogenomics Database, MeSH C421324

Pateamine A affects the localization of protein:
- EIF4A1, EIF4B, EIF4E, FXR1, PABPC1, TIA1 (PMID 16951406)

Effects on cell and tissue processes:
- pateamine A results in increased positive regulation of stress granule assembly, in HeLa Cells, Stress Granules (PMID 24106086)
- pateamine A results in increased protein localization to organelle, in HeLa Cells, Stress Granules (PMID 24106086)
- [pateamine A results in increased protein localization to organelle] which affects the localization of TIA1 protein, in HeLa Cells, Stress Granules (PMID 24106086)
